Curated chemical-gene interactions, Comparative Toxicogenomics Database
Organism: Rattus norvegicus

Interactions in context:
- the compound inhibits the reaction [Lipopolysaccharides results in increased expression of IL1B mRNA] (PMID 35279615)
- the compound inhibits the reaction [Lipopolysaccharides results in increased expression of IL6 mRNA] (PMID 35279615)
- the compound inhibits the reaction [Lipopolysaccharides results in increased expression of and results in increased phosphorylation of RELA protein] (PMID 35279615)
- the compound inhibits the reaction [Lipopolysaccharides results in increased expression of STAT3 protein] (PMID 35279615)
- the compound inhibits the reaction [Lipopolysaccharides results in increased expression of TNF mRNA] (PMID 35279615)

Effects on cell and tissue processes:
- the compound inhibits the reaction [Lipopolysaccharides results in increased cytokine production involved in inflammatory response], in Lung, Cell Line (PMID 35279615)
- the compound results in increased negative regulation of cell population proliferation, in Neuroglia, Cell Line, Tumor (PMID 32668280)

Compound: loganin (MeSH C059516)
